# Ergothioneine biosynthesis, bacteria, histidine => ergothioneine
KEGG module M01062
Type: Pathway module

Reaction steps
1) L-Glutamate + L-Cysteine => gamma-L-Glutamyl-L-cysteine. ATP + L-Glutamate + L-Cysteine <=> ADP + Orthophosphate + gamma-L-Glutamyl-L-cysteine (R00894, EC 6.3.2.2); catalysed by glutamate---cysteine ligase (gshA, egtA, K01919). Genes: Arabidopsis GSH1; E. coli gshA.
2) New starting compound: L-Histidine => Hercynine. L-Histidine + 3 S-Adenosyl-L-methionine + H+ <=> Hercynine + 3 S-Adenosyl-L-homocysteine (R01169, EC 2.1.1.44); catalysed by L-histidine Nalpha-methyltransferase (egtD, K18911).
3) gamma-L-Glutamyl-L-cysteine + Hercynine => gamma-L-Glutamyl-S-(hercyn-2-yl)-L-cysteine S-oxide. Hercynine + gamma-L-Glutamyl-L-cysteine + Oxygen <=> gamma-L-Glutamyl-S-(hercyn-2-yl)-L-cysteine S-oxide + H2O (R11013, EC 1.14.99.50); catalysed by gamma-glutamyl hercynylcysteine S-oxide synthase (egtB, K18912).
4) gamma-L-Glutamyl-S-(hercyn-2-yl)-L-cysteine S-oxide => S-(Hercyn-2-yl)-L-cysteine S-oxide. gamma-L-Glutamyl-S-(hercyn-2-yl)-L-cysteine S-oxide + H2O <=> S-(Hercyn-2-yl)-L-cysteine S-oxide + L-Glutamate (R11021, EC 3.5.1.118); catalysed by gamma-glutamyl hercynylcysteine S-oxide hydrolase (egtC, K07008).
5) S-(Hercyn-2-yl)-L-cysteine S-oxide => Ergothioneine. S-(Hercyn-2-yl)-L-cysteine S-oxide + Reduced acceptor <=> Ergothioneine + Pyruvate + Ammonia + Acceptor (R11023, EC 4.4.1.36); catalysed by hercynylcysteine S-oxide lyase (egtE, K18913).

Required orthologs, block by block
1) glutamate---cysteine ligase (gshA, egtA, K01919)
2) L-histidine Nalpha-methyltransferase (egtD, K18911)
3) gamma-glutamyl hercynylcysteine S-oxide synthase (egtB, K18912)
4) gamma-glutamyl hercynylcysteine S-oxide hydrolase (egtC, K07008)
5) hercynylcysteine S-oxide lyase (egtE, K18913)

Logical definition
K01919 K18911 K18912 K07008 K18913

Pathways
Histidine metabolism (map00340)
Metabolic pathways (map01100)
Biosynthesis of secondary metabolites (map01110)
